Organism: Pseudomonas aeruginosa PAO1
Location: Cytoplasmic Membrane
General function: oxidation-reduction process, ATP synthesis coupled electron transport, sodium ion transmembrane transport
Specific function: NADH dehydrogenase (ubiquinone) activity, sodium:proton antiporter activity

Gene Ontology
Function: NADH dehydrogenase (ubiquinone) activity; sodium:proton antiporter activity
Process: oxidation-reduction process; ATP synthesis coupled electron transport; sodium ion transmembrane transport

Protein: ShaC (shaC, PA1056); also called phaD